Compound: [Pyruvate dehydrogenase (acetyl-transferring)]
KEGG compound C01256

Properties:
  Formula: C4H6N2O3R2

Reactions:
  ATP + [Pyruvate dehydrogenase (acetyl-transferring)] <=> ADP + [Pyruvate dehydrogenase (acetyl-transferring)] phosphate (R03449, EC 2.7.11.2)
  [Pyruvate dehydrogenase (acetyl-transferring)] phosphate + H2O <=> [Pyruvate dehydrogenase (acetyl-transferring)] + Orthophosphate (R03450, EC 3.1.3.43)

Comment:
  Generic compound in reaction hierarchy
  Pyruvate dehydrogenase (ec 1.2.4.1) is inactivated by phosphorylation.
  See

Cross-references:
  PubChem: 4476
